A KEGG ortholog group

Reactions catalysed
Malonyl-CoA + Acyl-CoA <=> 3-Oxoacyl-CoA + CoA + CO2 (R09419)
Very-long-chain acyl-CoA + Malonyl-CoA <=> Very-long-chain 3-oxoacyl-CoA + CO2 + CoA (R10825)

Pathways
Fatty acid elongation (map00062)
Biosynthesis of unsaturated fatty acids (map01040)
Metabolic pathways (map01100)
Biosynthesis of secondary metabolites (map01110)
Fatty acid metabolism (map01212)

Modules
Fatty acid elongation in endoplasmic reticulum (M00415)

Functional classification
KEGG Orthology (KO) > Brite Hierarchies > Protein families: metabolism > Lipid biosynthesis proteins
Enzymes > 2. Transferases > 2.3  Acyltransferases > 2.3.1  Transferring groups other than aminoacyl groups > 2.3.1.199  very-long-chain 3-oxoacyl-CoA synthase
Lipid biosynthesis proteins > Elongase > Unclassified

This ortholog is elongation of very long chain fatty acids protein 3.
KEGG ortholog K10248
Symbol: ELOVL3
EC: 2.3.1.199

Genes in model organisms
Homo sapiens (human): ELOVL3
Mus musculus (house mouse): Elovl3
Rattus norvegicus (rat): Elovl3

Cross-references
GO: 0009922

References
Ohno Y et al. ELOVL1 production of C24 acyl-CoAs is linked to C24 sphingolipid synthesis. Proc Natl Acad Sci U S A 107:18439-44 (2010) doi:10.1073/pnas.1005572107
